MRK 003 (part 2 of 2)
Mus musculus, Comparative Toxicogenomics Database, MeSH C523799

- LILRB4 results in increased susceptibility to MRK 003 (PMID 19903844)
- LIPN results in increased susceptibility to MRK 003 (PMID 19903844)
- LMCD1 results in decreased susceptibility to MRK 003 (PMID 19903844)
- LRIG1 results in increased susceptibility to MRK 003 (PMID 19903844)
- LRP11 results in increased susceptibility to MRK 003 (PMID 19903844)
- LRP12 results in increased susceptibility to MRK 003 (PMID 19903844)
- LTB4R1 results in increased susceptibility to MRK 003 (PMID 19903844)
- LTBP2 results in decreased susceptibility to MRK 003 (PMID 19903844)
- LYZ2 results in increased susceptibility to MRK 003 (PMID 19903844)
- MAFB results in increased susceptibility to MRK 003 (PMID 19903844)
- MAOA results in decreased susceptibility to MRK 003 (PMID 19903844)
- MAPK13 results in increased susceptibility to MRK 003 (PMID 19903844)
- MAPKAPK3 results in increased susceptibility to MRK 003 (PMID 19903844)
- MARCHF11 results in increased susceptibility to MRK 003 (PMID 19903844)
- MARVELD2 results in decreased susceptibility to MRK 003 (PMID 19903844)
- MCF2L results in increased susceptibility to MRK 003 (PMID 19903844)
- MCPT2 results in increased susceptibility to MRK 003 (PMID 19903844)
- MCPT4 results in increased susceptibility to MRK 003 (PMID 19903844)
- MCUB results in increased susceptibility to MRK 003 (PMID 19903844)
- ME2 results in increased susceptibility to MRK 003 (PMID 19903844)
- MEGF10 results in decreased susceptibility to MRK 003 (PMID 19903844)
- MEGF11 results in decreased susceptibility to MRK 003 (PMID 19903844)
- METRNL results in increased susceptibility to MRK 003 (PMID 19903844)
- MEX3B results in decreased susceptibility to MRK 003 (PMID 19903844)
- MFHAS1 results in increased susceptibility to MRK 003 (PMID 19903844)
- MFSD2 results in decreased susceptibility to MRK 003 (PMID 19903844)
- MFSD6 results in decreased susceptibility to MRK 003 (PMID 19903844)
- MGAT5 results in increased susceptibility to MRK 003 (PMID 19903844)
- MGLL results in decreased susceptibility to MRK 003 (PMID 19903844)
- MIA results in decreased susceptibility to MRK 003 (PMID 19903844)
- MLPH results in decreased susceptibility to MRK 003 (PMID 19903844)
- MMP12 results in increased susceptibility to MRK 003 (PMID 19903844)
- MMP19 results in increased susceptibility to MRK 003 (PMID 19903844)
- MMP3 results in decreased susceptibility to MRK 003 (PMID 19903844)
- MMP8 results in increased susceptibility to MRK 003 (PMID 19903844)
- MNS1 results in decreased susceptibility to MRK 003 (PMID 19903844)
- MOCOS results in increased susceptibility to MRK 003 (PMID 19903844)
- MRC1 results in increased susceptibility to MRK 003 (PMID 19903844)
- MRPS6 results in increased susceptibility to MRK 003 (PMID 19903844)
- MS4A4A results in increased susceptibility to MRK 003 (PMID 19903844)
- MS4A6C results in increased susceptibility to MRK 003 (PMID 19903844)
- MS4A6D results in increased susceptibility to MRK 003 (PMID 19903844)
- MS4A8A results in increased susceptibility to MRK 003 (PMID 19903844)
- MSLN results in increased susceptibility to MRK 003 (PMID 19903844)
- MSR1 results in increased susceptibility to MRK 003 (PMID 19903844)
- MTMR11 results in increased susceptibility to MRK 003 (PMID 19903844)
- MXRA8 results in increased susceptibility to MRK 003 (PMID 19903844)
- MYO6 results in increased susceptibility to MRK 003 (PMID 19903844)
- N4BP2 results in decreased susceptibility to MRK 003 (PMID 19903844)
- NAB2 results in increased susceptibility to MRK 003 (PMID 19903844)
- NAV1 results in increased susceptibility to MRK 003 (PMID 19903844)
- NAV3 results in increased susceptibility to MRK 003 (PMID 19903844)
- NDRG4 results in increased susceptibility to MRK 003 (PMID 19903844)
- NEFL results in increased susceptibility to MRK 003 (PMID 19903844)
- NEFM results in increased susceptibility to MRK 003 (PMID 19903844)
- NEO1 results in increased susceptibility to MRK 003 (PMID 19903844)
- NFAM1 results in increased susceptibility to MRK 003 (PMID 19903844)
- NFATC1 results in decreased susceptibility to MRK 003 (PMID 19903844)
- NFATC2 results in increased susceptibility to MRK 003 (PMID 19903844)
- NFE2L3 results in decreased susceptibility to MRK 003 (PMID 19903844)
- NGEF results in increased susceptibility to MRK 003 (PMID 19903844)
- NGLY1 results in decreased susceptibility to MRK 003 (PMID 19903844)
- NHSL1 results in increased susceptibility to MRK 003 (PMID 19903844)
- NINJ1 results in increased susceptibility to MRK 003 (PMID 19903844)
- NIPAL1 results in increased susceptibility to MRK 003 (PMID 19903844)
- NIPAL3 results in decreased susceptibility to MRK 003 (PMID 19903844)
- NIPSNAP1 results in decreased susceptibility to MRK 003 (PMID 19903844)
- NKD2 results in decreased susceptibility to MRK 003 (PMID 19903844)
- NLRP3 results in increased susceptibility to MRK 003 (PMID 19903844)
- NOTCH4 results in increased susceptibility to MRK 003 (PMID 19903844)
- NPL results in increased susceptibility to MRK 003 (PMID 19903844)
- NPPB results in increased susceptibility to MRK 003 (PMID 19903844)
- NR2F1 results in increased susceptibility to MRK 003 (PMID 19903844)
- NRADD results in increased susceptibility to MRK 003 (PMID 19903844)
- NRBP2 results in decreased susceptibility to MRK 003 (PMID 19903844)
- OAF results in increased susceptibility to MRK 003 (PMID 19903844)
- OCIAD2 results in increased susceptibility to MRK 003 (PMID 19903844)
- OLFM1 results in increased susceptibility to MRK 003 (PMID 19903844)
- OTULINL results in increased susceptibility to MRK 003 (PMID 19903844)
- P2RY6 results in increased susceptibility to MRK 003 (PMID 19903844)
- PADI3 results in decreased susceptibility to MRK 003 (PMID 19903844)
- PAK1 results in increased susceptibility to MRK 003 (PMID 19903844)
- PAKAP results in increased susceptibility to MRK 003 (PMID 19903844)
- PATJ results in decreased susceptibility to MRK 003 (PMID 19903844)
- PBX1 results in increased susceptibility to MRK 003 (PMID 19903844)
- PCDH18 results in decreased susceptibility to MRK 003 (PMID 19903844)
- PCDHB20 results in decreased susceptibility to MRK 003 (PMID 19903844)
- PCK2 results in decreased susceptibility to MRK 003 (PMID 19903844)
- PCSK6 results in decreased susceptibility to MRK 003 (PMID 19903844)
- PCX results in decreased susceptibility to MRK 003 (PMID 19903844)
- PCYT1A results in increased susceptibility to MRK 003 (PMID 19903844)
- PDE10A results in decreased susceptibility to MRK 003 (PMID 19903844)
- PDPN results in increased susceptibility to MRK 003 (PMID 19903844)
- PDZRN3 results in increased susceptibility to MRK 003 (PMID 19903844)
- PEG3 results in increased susceptibility to MRK 003 (PMID 19903844)
- PF4 results in increased susceptibility to MRK 003 (PMID 19903844)
- PHLDB1 results in increased susceptibility to MRK 003 (PMID 19903844)
- PHXR4 results in decreased susceptibility to MRK 003 (PMID 19903844)
- PIK3IP1 results in decreased susceptibility to MRK 003 (PMID 19903844)
- PIK3R4 results in decreased susceptibility to MRK 003 (PMID 19903844)
- PILRA results in increased susceptibility to MRK 003 (PMID 19903844)
- PIRA1 results in increased susceptibility to MRK 003 (PMID 19903844)
- PIRA2 results in increased susceptibility to MRK 003 (PMID 19903844)
- PIRA4 results in increased susceptibility to MRK 003 (PMID 19903844)
- PIRA5 results in increased susceptibility to MRK 003 (PMID 19903844)
- PIRA7 results in increased susceptibility to MRK 003 (PMID 19903844)
- PITPNM3 results in decreased susceptibility to MRK 003 (PMID 19903844)
- PIWIL2 results in increased susceptibility to MRK 003 (PMID 19903844)
- PKIB results in increased susceptibility to MRK 003 (PMID 19903844)
- PLA2G7 results in increased susceptibility to MRK 003 (PMID 19903844)
- PLAT results in increased susceptibility to MRK 003 (PMID 19903844)
- PLBD1 results in increased susceptibility to MRK 003 (PMID 19903844)
- PLD2 results in increased susceptibility to MRK 003 (PMID 19903844)
- PLEK results in increased susceptibility to MRK 003 (PMID 19903844)
- PLEKHA2 results in decreased susceptibility to MRK 003 (PMID 19903844)
- PLEKHA6 results in decreased susceptibility to MRK 003 (PMID 19903844)
- PLF results in increased susceptibility to MRK 003 (PMID 19903844)
- PLIN2 results in increased susceptibility to MRK 003 (PMID 19903844)
- PLPP2 results in increased susceptibility to MRK 003 (PMID 19903844)
- PLS1 results in decreased susceptibility to MRK 003 (PMID 19903844)
- PLSCR2 results in increased susceptibility to MRK 003 (PMID 19903844)
- PLXNB1 results in decreased susceptibility to MRK 003 (PMID 19903844)
- PMP22 results in increased susceptibility to MRK 003 (PMID 19903844)
- PODNL1 results in increased susceptibility to MRK 003 (PMID 19903844)
- POLD4 results in increased susceptibility to MRK 003 (PMID 19903844)
- PPARD results in increased susceptibility to MRK 003 (PMID 19903844)
- PPARGC1A results in decreased susceptibility to MRK 003 (PMID 19903844)
- PPBP results in increased susceptibility to MRK 003 (PMID 19903844)
- PPIC results in increased susceptibility to MRK 003 (PMID 19903844)
- PPP2R2B results in decreased susceptibility to MRK 003 (PMID 19903844)
- PRL2C3 results in increased susceptibility to MRK 003 (PMID 19903844)
- PRL2C4 results in increased susceptibility to MRK 003 (PMID 19903844)
- PRMT2 results in increased susceptibility to MRK 003 (PMID 19903844)
- PROCR results in increased susceptibility to MRK 003 (PMID 19903844)
- PROS1 results in increased susceptibility to MRK 003 (PMID 19903844)
- PRR13 results in increased susceptibility to MRK 003 (PMID 19903844)
- PRR7 results in increased susceptibility to MRK 003 (PMID 19903844)
- PRSS1 results in decreased susceptibility to MRK 003 (PMID 19903844)
- PRUNE2 results in increased susceptibility to MRK 003 (PMID 19903844)
- PTN results in decreased susceptibility to MRK 003 (PMID 19903844)
- PTPRU results in decreased susceptibility to MRK 003 (PMID 19903844)
- PWWP3B results in decreased susceptibility to MRK 003 (PMID 19903844)
- PYCARD results in increased susceptibility to MRK 003 (PMID 19903844)
- PYGL results in increased susceptibility to MRK 003 (PMID 19903844)
- RAB32 results in increased susceptibility to MRK 003 (PMID 19903844)
- RAB38 results in decreased susceptibility to MRK 003 (PMID 19903844)
- RAB3IL1 results in increased susceptibility to MRK 003 (PMID 19903844)
- RABGAP1L results in increased susceptibility to MRK 003 (PMID 19903844)
- RAI14 results in increased susceptibility to MRK 003 (PMID 19903844)
- RAMP1 results in decreased susceptibility to MRK 003 (PMID 19903844)
- RAPGEF3 results in increased susceptibility to MRK 003 (PMID 19903844)
- RARB results in decreased susceptibility to MRK 003 (PMID 19903844)
- RASAL2 results in increased susceptibility to MRK 003 (PMID 19903844)
- RASGEF1A results in decreased susceptibility to MRK 003 (PMID 19903844)
- RASL10A results in increased susceptibility to MRK 003 (PMID 19903844)
- RBP1 results in decreased susceptibility to MRK 003 (PMID 19903844)
- RBP4 results in decreased susceptibility to MRK 003 (PMID 19903844)
- RBPJ results in increased susceptibility to MRK 003 (PMID 19903844)
- RBPMS2 results in increased susceptibility to MRK 003 (PMID 19903844)
- REPIN1 results in increased susceptibility to MRK 003 (PMID 19903844)
- RGMB results in increased susceptibility to MRK 003 (PMID 19903844)
- RGS16 results in increased susceptibility to MRK 003 (PMID 19903844)
- RGS18 results in increased susceptibility to MRK 003 (PMID 19903844)
- RGS20 results in increased susceptibility to MRK 003 (PMID 19903844)
- RGS4 results in decreased susceptibility to MRK 003 (PMID 19903844)
- RGS7 results in increased susceptibility to MRK 003 (PMID 19903844)
- RGS7BP results in increased susceptibility to MRK 003 (PMID 19903844)
- RHOV results in increased susceptibility to MRK 003 (PMID 19903844)
- RIN2 results in increased susceptibility to MRK 003 (PMID 19903844)
- RIPK4 results in decreased susceptibility to MRK 003 (PMID 19903844)
- RNF11 results in increased susceptibility to MRK 003 (PMID 19903844)
- ROBO1 results in decreased susceptibility to MRK 003 (PMID 19903844)
- ROPN1L results in increased susceptibility to MRK 003 (PMID 19903844)
- RPL22 results in decreased susceptibility to MRK 003 (PMID 19903844)
- MRK 003 promotes the reaction [Sirolimus results in decreased activity of RPS6KB1 protein] (PMID 19246562)
- Sirolimus promotes the reaction [MRK 003 results in decreased activity of RPS6KB1 protein] (PMID 19246562)
- RTKN2 results in decreased susceptibility to MRK 003 (PMID 19903844)
- RTP4 results in decreased susceptibility to MRK 003 (PMID 19903844)
- RUNDC3A results in increased susceptibility to MRK 003 (PMID 19903844)
- S100A11 results in increased susceptibility to MRK 003 (PMID 19903844)
- S100A4 results in increased susceptibility to MRK 003 (PMID 19903844)
- S100A8 results in increased susceptibility to MRK 003 (PMID 19903844)
- SAMD12 results in increased susceptibility to MRK 003 (PMID 19903844)
- SAMD4 results in increased susceptibility to MRK 003 (PMID 19903844)
- SBK1 results in decreased susceptibility to MRK 003 (PMID 19903844)
- SCRN1 results in increased susceptibility to MRK 003 (PMID 19903844)
- SCUBE3 results in decreased susceptibility to MRK 003 (PMID 19903844)
- SEC14L2 results in increased susceptibility to MRK 003 (PMID 19903844)
- SEL1L3 results in decreased susceptibility to MRK 003 (PMID 19903844)
- SEMA3C results in increased susceptibility to MRK 003 (PMID 19903844)
- SEMA5A results in increased susceptibility to MRK 003 (PMID 19903844)
- SERINC5 results in decreased susceptibility to MRK 003 (PMID 19903844)
- SERPINB8 results in decreased susceptibility to MRK 003 (PMID 19903844)
- SERPINB9B results in increased susceptibility to MRK 003 (PMID 19903844)
- SESTD1 results in increased susceptibility to MRK 003 (PMID 19903844)
- SETBP1 results in decreased susceptibility to MRK 003 (PMID 19903844)
- SGMS2 results in increased susceptibility to MRK 003 (PMID 19903844)
- SGPL1 results in increased susceptibility to MRK 003 (PMID 19903844)
- SHISA4 results in increased susceptibility to MRK 003 (PMID 19903844)
- SHROOM2 results in decreased susceptibility to MRK 003 (PMID 19903844)
- SIRPB1 results in increased susceptibility to MRK 003 (PMID 19903844)
- SIX1 results in decreased susceptibility to MRK 003 (PMID 19903844)
- SLC12A2 results in decreased susceptibility to MRK 003 (PMID 19903844)
- SLC15A3 results in increased susceptibility to MRK 003 (PMID 19903844)
- SLC17A9 results in decreased susceptibility to MRK 003 (PMID 19903844)
- SLC19A2 results in increased susceptibility to MRK 003 (PMID 19903844)
- SLC20A2 results in increased susceptibility to MRK 003 (PMID 19903844)
- [MRK 003 results in decreased expression of SLC2A1 protein] which results in decreased uptake of Fluorodeoxyglucose F18 (PMID 20197467)
- SLC2A5 results in increased susceptibility to MRK 003 (PMID 19903844)
- SLC39A4 results in decreased susceptibility to MRK 003 (PMID 19903844)
- SLC40A1 results in increased susceptibility to MRK 003 (PMID 19903844)
- SLC41A2 results in increased susceptibility to MRK 003 (PMID 19903844)
- SLC44A5 results in increased susceptibility to MRK 003 (PMID 19903844)
- SLC45A3 results in increased susceptibility to MRK 003 (PMID 19903844)
- SLC7A8 results in increased susceptibility to MRK 003 (PMID 19903844)
- SMOX results in increased susceptibility to MRK 003 (PMID 19903844)
- SNAP25 results in decreased susceptibility to MRK 003 (PMID 19903844)
- SNCA results in increased susceptibility to MRK 003 (PMID 19903844)
- SNX24 results in increased susceptibility to MRK 003 (PMID 19903844)
- SOAT1 results in increased susceptibility to MRK 003 (PMID 19903844)
- SOCS5 results in increased susceptibility to MRK 003 (PMID 19903844)
- SORBS1 results in increased susceptibility to MRK 003 (PMID 19903844)
- SOWAHB results in decreased susceptibility to MRK 003 (PMID 19903844)
- SOX11 results in decreased susceptibility to MRK 003 (PMID 19903844)
- SP100 results in decreased susceptibility to MRK 003 (PMID 19903844)
- SPATA13 results in decreased susceptibility to MRK 003 (PMID 19903844)
- SPECC1 results in increased susceptibility to MRK 003 (PMID 19903844)
- SPEER4A1 results in increased susceptibility to MRK 003 (PMID 19903844)
- SPEER4C1 results in increased susceptibility to MRK 003 (PMID 19903844)
- SPEER4D results in increased susceptibility to MRK 003 (PMID 19903844)
- SPEER4E1 results in increased susceptibility to MRK 003 (PMID 19903844)
- SPEER4F1 results in increased susceptibility to MRK 003 (PMID 19903844)
- SPEER5-PS1 results in increased susceptibility to MRK 003 (PMID 19903844)
- SPINT2 results in decreased susceptibility to MRK 003 (PMID 19903844)
- SPP1 results in increased susceptibility to MRK 003 (PMID 19903844)
- SRSF1 results in decreased susceptibility to MRK 003 (PMID 19903844)
- SRXN1 results in increased susceptibility to MRK 003 (PMID 19903844)
- ST14 results in decreased susceptibility to MRK 003 (PMID 19903844)
- ST3GAL1 results in increased susceptibility to MRK 003 (PMID 19903844)
- ST3GAL5 results in increased susceptibility to MRK 003 (PMID 19903844)
- ST6GALNAC2 results in decreased susceptibility to MRK 003 (PMID 19903844)
- STAB1 results in increased susceptibility to MRK 003 (PMID 19903844)
- STARD13 results in increased susceptibility to MRK 003 (PMID 19903844)
- STEAP2 results in increased susceptibility to MRK 003 (PMID 19903844)
- STK32C results in increased susceptibility to MRK 003 (PMID 19903844)
- STON2 results in increased susceptibility to MRK 003 (PMID 19903844)
- STYK1 results in increased susceptibility to MRK 003 (PMID 19903844)
- SYDE2 results in decreased susceptibility to MRK 003 (PMID 19903844)
- SYTL2 results in decreased susceptibility to MRK 003 (PMID 19903844)
- TBC1D16 results in decreased susceptibility to MRK 003 (PMID 19903844)
- TBKBP1 results in increased susceptibility to MRK 003 (PMID 19903844)
- TBXAS1 results in increased susceptibility to MRK 003 (PMID 19903844)
- TCEAL8 results in increased susceptibility to MRK 003 (PMID 19903844)
- TCTN2 results in increased susceptibility to MRK 003 (PMID 19903844)
- TDRD7 results in increased susceptibility to MRK 003 (PMID 19903844)
- TET1 results in decreased susceptibility to MRK 003 (PMID 19903844)
- TFDP2 results in decreased susceptibility to MRK 003 (PMID 19903844)
- TFEC results in increased susceptibility to MRK 003 (PMID 19903844)
- TGFBR3 results in increased susceptibility to MRK 003 (PMID 19903844)
- TGTP1 results in decreased susceptibility to MRK 003 (PMID 19903844)
- TLR2 results in increased susceptibility to MRK 003 (PMID 19903844)
- TMBIM1 results in increased susceptibility to MRK 003 (PMID 19903844)
- TMEFF1 results in decreased susceptibility to MRK 003 (PMID 19903844)
- TMEM140 results in decreased susceptibility to MRK 003 (PMID 19903844)
- TMEM176A results in decreased susceptibility to MRK 003 (PMID 19903844)
- TMEM176B results in decreased susceptibility to MRK 003 (PMID 19903844)
- TMEM37 results in increased susceptibility to MRK 003 (PMID 19903844)
- TMEM40 results in increased susceptibility to MRK 003 (PMID 19903844)
- TMEM64 results in decreased susceptibility to MRK 003 (PMID 19903844)
- TMEM98 results in decreased susceptibility to MRK 003 (PMID 19903844)
- TMPRSS11E results in increased susceptibility to MRK 003 (PMID 19903844)
- TNFAIP2 results in increased susceptibility to MRK 003 (PMID 19903844)
- TNFRSF9 results in increased susceptibility to MRK 003 (PMID 19903844)
- TNS3 results in increased susceptibility to MRK 003 (PMID 19903844)
- TPBG results in increased susceptibility to MRK 003 (PMID 19903844)
- TPSAB1 results in increased susceptibility to MRK 003 (PMID 19903844)
- TPSB2 results in increased susceptibility to MRK 003 (PMID 19903844)
- TRAF5 results in increased susceptibility to MRK 003 (PMID 19903844)
- TREM2 results in increased susceptibility to MRK 003 (PMID 19903844)
- TRIM16 results in increased susceptibility to MRK 003 (PMID 19903844)
- TRIM2 results in increased susceptibility to MRK 003 (PMID 19903844)
- TRP53INP1 results in decreased susceptibility to MRK 003 (PMID 19903844)
- TRP53RKB results in increased susceptibility to MRK 003 (PMID 19903844)
- TRY4 results in decreased susceptibility to MRK 003 (PMID 19903844)
- TSPAN13 results in decreased susceptibility to MRK 003 (PMID 19903844)
- TSPAN9 results in increased susceptibility to MRK 003 (PMID 19903844)
- TST results in decreased susceptibility to MRK 003 (PMID 19903844)
- TTC12 results in increased susceptibility to MRK 003 (PMID 19903844)
- TTC9 results in increased susceptibility to MRK 003 (PMID 19903844)
- TUBB6 results in increased susceptibility to MRK 003 (PMID 19903844)
- TWIST1 results in increased susceptibility to MRK 003 (PMID 19903844)
- TXK results in increased susceptibility to MRK 003 (PMID 19903844)
- TYROBP results in increased susceptibility to MRK 003 (PMID 19903844)
- UBASH3B results in increased susceptibility to MRK 003 (PMID 19903844)
- UBTD1 results in increased susceptibility to MRK 003 (PMID 19903844)
- UCHL1 results in decreased susceptibility to MRK 003 (PMID 19903844)
- UCK2 results in increased susceptibility to MRK 003 (PMID 19903844)
- UGGT2 results in increased susceptibility to MRK 003 (PMID 19903844)
- UGT1A1 results in increased susceptibility to MRK 003 (PMID 19903844)
- UGT1A2 results in increased susceptibility to MRK 003 (PMID 19903844)
- UGT1A5 results in increased susceptibility to MRK 003 (PMID 19903844)
- UGT1A6A results in increased susceptibility to MRK 003 (PMID 19903844)
- UGT1A7C results in increased susceptibility to MRK 003 (PMID 19903844)
- UGT1A9 results in increased susceptibility to MRK 003 (PMID 19903844)
- UPP1 results in increased susceptibility to MRK 003 (PMID 19903844)
- VILL results in decreased susceptibility to MRK 003 (PMID 19903844)
- VSIG4 results in increased susceptibility to MRK 003 (PMID 19903844)
- WASF1 results in increased susceptibility to MRK 003 (PMID 19903844)
- XLR3A results in decreased susceptibility to MRK 003 (PMID 19903844)
- XLR3B results in decreased susceptibility to MRK 003 (PMID 19903844)
- ZAR1 results in increased susceptibility to MRK 003 (PMID 19903844)
- ZDHHC15 results in decreased susceptibility to MRK 003 (PMID 19903844)
- ZFP553 results in decreased susceptibility to MRK 003 (PMID 19903844)
- ZFP612 results in decreased susceptibility to MRK 003 (PMID 19903844)
- ZFP618 results in increased susceptibility to MRK 003 (PMID 19903844)
- ZIK1 results in decreased susceptibility to MRK 003 (PMID 19903844)
- ZMIZ1 results in decreased susceptibility to MRK 003 (PMID 19903844)
